GRHL1 (grainyhead like transcription factor 1)
Homo sapiens, TRRUST v2

Content: regulatory links found by sentence-based text mining and checked by hand

Targets, direction not stated (1):
- CYP11A1 (cytochrome P450 family 11 subfamily A member 1): PMID 18004979
